Pathway figure: Interactions between MKI67 and eight genes related to P53 signaling pathway
Paper: Ki-67/MKI67 as a Predictive Biomarker for Clinical Outcome in Gastric Cancer Patients: an Updated Meta-analysis and Systematic Review involving 53 Studies and 7078 Patients. Dan-dan Xiong, et al. J Cancer. 2019;10(22):5339-5354. PMC6775696, F11
Possible Homo sapiens genes, matched automatically to the figure's text: CASP8, CCNB1, CDK1, CHEK1, CCNB2, GTSE1, MKI67, RRM2, CHEK2
